iJN1463: Xenobiotic tolerance
Organism: Pseudomonas putida KT2440
11 reactions and 12 genes.

1. TNT nitroreductase 4 Hydroxylamino 2 6 dinitrotoluene (TNTR1)
   H+ + 2 NADPH + 2 4 6 Trinitrotoluene → 4 Hydroxylamino 2 6 dinitrotoluene + H2O + 2 NADP+  (cytosol)
   Genes: xenA or xenB or PP_2486 or PP_1478 or nemA or PP_2489 or ecd

2. 2 4 6 dinitrotoluene meisenheimer dihydrideTNT derived hydroxylamines condensation (TNTHAC1)
   4 Hydroxylamino 2 6 dinitrotoluene + 2 4 6 trinitrotoluene Meisenheimer dihydride complex → N N bis 3 5 dinitrotolyl amine + H2O + Nitrite  (cytosol)
   Genes: PP_s0001

3. N N bis 3 5 dinitrotolyl  amine extrusion pump (DNTAep)
   N N bis 3 5 dinitrotolyl amine [cytosol] + H+ [periplasm] → N N bis 3 5 dinitrotolyl amine [extracellular space] + H+ [cytosol]
   Genes: PP_3425 and mexF and oprN

4. TNT nitroreductase 4 Hydroxylamino 2 6 dinitrotoluene (TNTR1x)
   H+ + 2 NADH + 2 4 6 Trinitrotoluene → 4 Hydroxylamino 2 6 dinitrotoluene + H2O + 2 NAD+  (cytosol)
   Genes: PP_2486 or nfnB

5. TNT nitroreductase 2 Hydroxylamino 4 6 dinitrotoluene (TNTR2)
   H+ + 2 NADPH + 2 4 6 Trinitrotoluene → 2 Hydroxylamino 4 6 dinitrotoluene + H2O + 2 NADP+  (cytosol)
   Genes: xenA or xenB or PP_2486 or PP_1478 or nemA or PP_2489

6. 2 4 6 dinitrotoluene meisenheimer dihydrideTNT derived hydroxylamines condensation (TNTHAC2)
   2 Hydroxylamino 4 6 dinitrotoluene + 2 4 6 trinitrotoluene Meisenheimer dihydride complex → N 2 methyl 3 5 dinitrophenyl 4 methyl 3 5 dinitroaniline + H2O + Nitrite  (cytosol)
   Genes: PP_s0001

7. N  2 methyl 3 5 dinitrophenyl  4 methyl 3 5 dinitroaniline extrusion pump (MDNTHAep)
   N 2 methyl 3 5 dinitrophenyl 4 methyl 3 5 dinitroaniline [cytosol] + H+ [periplasm] → N 2 methyl 3 5 dinitrophenyl 4 methyl 3 5 dinitroaniline [extracellular space] + H+ [cytosol]
   Genes: PP_3425 and mexF and oprN

8. TNT nitroreductase 2 Hydroxylamino 4 6 dinitrotoluene (TNTR2x)
   H+ + 2 NADH + 2 4 6 Trinitrotoluene → 2 Hydroxylamino 4 6 dinitrotoluene + H2O + 2 NAD+  (cytosol)
   Genes: PP_2486

9. TNT nitroreductase Meisenheimer monohydride complex forming (TNTR3)
   H+ + NADPH + 2 2 4 6 Trinitrotoluene → NADP+ + 2 2 4 6 Trinitrotoluene Meisenheimer monohydride complex  (cytosol)
   Genes: xenB

10. TNT nitroreductase Meisenheimer dihydride complex forming (TNTR4)
   H+ + NADPH + 2 2 4 6 Trinitrotoluene Meisenheimer monohydride complex → NADP+ + 2 2 4 6 trinitrotoluene Meisenheimer dihydride complex  (cytosol)
   Genes: xenB

11. 2 4 6 trinitrotoluene extrusion pump (TNTep)
   H+ [periplasm] + 2 4 6 Trinitrotoluene [cytosol] → H+ [cytosol] + 2 4 6 Trinitrotoluene [extracellular space]
   Genes: PP_3425 and mexF and oprN